Transport systems of one family in the Transporter Classification Database (Auxiliary transport proteins).

The vacuolar membrane protein 1, VMP1 scramblase (also called TDC1, TMEM49 and HSPC 292) of 406 aas and 8 - 10 TMSs (possibly in a 3 + 1 + 3 + 1 TMS arrangement). It is a regulator of the SERCA Ca2+-ATPase (Zhao et al. 2017). However, the release of lipoproteins from the ER membrane requires VMP1, an ER transmembrane protein essential for autophagy and certain types of secretion (Morishita et al. 2019). Loss of Vmp1, but not other autophagy-related proteins, in zebrafish causes lipoprotein accumulation in the intestine and liver. Vmp1 deficiency in mice also leads to lipid accumulation in the visceral endoderm and intestine. In VMP1-depleted cells, neutral lipids accumulate within lipid bilayers of the ER membrane, thus affecting lipoprotein secretion. Thus, VMP1 may mediate the release of lipoproteins from the ER membrane to the ER lumen (Morishita et al. 2019). TMEM41B and VMP1, two endoplasmic reticulum (ER)-resident transmembrane proteins, play important roles in regulating the formation of lipid droplets (LDs), autophagy initiation, and viral infection. TMEM41B and VMP1 are critical to the normal distribution of cholesterol and phosphatidylserine. Both proteins have scramblase activity, thus shedding light on the mechanism by which TMEM41B and VMP1 regulate LD formation, lipid distribution, macroautophagy, and viral infection (Zhang et al. 2021). The effect of VMP1 on the treatment of pressure overload-induced pathological cardiac hypertrophy involving SERCA-regulated autophagic flux (Liu et al. 2023).
Example: VMP1 of Homo sapiens
Substrates: phospholipid, cholesterol
Protein: VMP1 (Q96GC9) - Vacuole membrane protein 1 - Homo sapiens (Human) - 8 TMS - Endoplasmic reticulum-Golgi intermediate compartment membrane / Multi-pass membrane protein

The Ectopic P-granules Protein 3, EPG3, of 458 aas and 8 - 10 TMSs (Tian et al. 2010; Manil-Ségalen et al. 2014). Contains a DedA domain (TC# 9.A.27).
Example: EPG3 of Caenorhabditis elegans
Protein: epg-3 (Q9XWU8) - Ectopic P granules protein 3 - Caenorhabditis elegans - 6 TMS - Membrane / Multi-pass membrane protein

Uncharacterized protein of 421 aas and 6 - 9 TMSs.
Example: UP of Volvox carteri
Protein: VOLCADRAFT_100192 (D8UJM9) - Uncharacterized protein - Volvox carteri f. nagariensis - 1 TMS

Uncharacterized protein of 504 aas and 7 - 9 TMSs.
Example: UP of Emiliania huxleyi (Pontosphaera huxleyi)
Protein: R1DAA4 - Uncharacterized protein - Emiliania huxleyi - 5 TMS

Together, these records describe The EPG-3/VMP1 (EPG/VPM) Scramblase Family (TC 8.A.97).